Fat3 (MGI:MGI:2444314)
GO-CAM causal activity model. Organism: Mus musculus, Vertebrata.

Annotated activities:
- Fat3 acts causally upstream of or within negative regulation of dendrite development [mutant phenotype: PMID 21903076]
- Fat3 acts causally upstream of or within neuron migration (occurs in retina layer; results in movement of amacrine cell) [mutant phenotype: PMID 21903076]
- Fat3 acts causally upstream of or within cell morphogenesis (part of cell differentiation (results in acquisition of features of amacrine cell); occurs in retina inner plexiform layer; results in morphogenesis of amacrine cell) [mutant phenotype: PMID 21903076]
- Fat3 acts causally upstream of or within retina layer formation (results in formation of anatomical entity retina inner plexiform layer) [genetic interaction: PMID 21903076]
Other statements:
- Fat3 (located in dendrite (part of amacrine cell; part of retina inner plexiform layer)) [direct assay: PMID 21903076]